Gluconeogenesis

Organism: Gallus gallus
Source: Reactome R-GGA-352875; GO: gluconeogenesis (GO:0006094)

The reactions of gluconeogenesis convert mitochondrial pyruvate to cytosolic glucose 6-phosphate which in turn can be hydrolyzed to glucose and exported from the cell. Gluconeogenesis is confined to cells of the liver and kidney and enables glucose synthesis from molecules such as lactate and alanine and other amino acids when exogenous glucose is not available. The process of gluconeogenesis as diagrammed below occurs in two parts: a network of possible reactions mediates the conversion of mitochondrial pyruvate to cytosolic phosphoenolpyruvate, which in turn is converted to glucose 6-phosphate in a single sequence of cytosolic reactions.
In the chicken, three variants of the process can be distinguished, two restricted to the kidney and one that takes place in both kidney and liver. 1) In the kidney, carbon atoms from mitochondrial oxaloacetate, via a series of transport and transamination reactions, are used to generate cytosolic oxaloacetate, which is converted to phosphoenolpyruvate by a cytosolic, hormonally regulated form of phosphoenolpyruvate carboxykinase, PCK1. This variant allows regulated glucose synthesis from lactate. 2) In the kidney, mitochondrial oxaloacetate is reduced to malate, which is exported to the cytosol and re-oxidized to oxaloacetate. This variant provides reducing equivalents to the cytosol, needed for glucose synthesis from amino acids such as alanine and glutamine. 3) In both liver and kidney, constitutively expressed mitochondrial phosphoenolpyruvate carboxykinase, PCK2, catalyzes the conversion of mitochondrial oxaloacetate to phosphoenolpyruvate which in turn is transported to the cytosol. This third variant also allows glucose synthesis from lactate (Soling et al. 1973; Wallace and Newsholme 1967; Watford et al. 1981; Weldon et al. 1990).
In all cases, the metabolism of a molecule of pyruvate requires the generation and consumption of one reducing equivalent as cytosolic NADH + H+. For pyruvate derived from lactate (variants 1 and 3), NADH + H+ is generated with the oxidation of lactate to pyruvate in the cytosol (a reaction of pyruvate metabolism not shown in the diagram). For pyruvate derived from amino acids (variant 2), mitochondrial NADH + H+ generated by glutamate dehydrogenase (a reaction of amino acid metabolism, not shown) is used to reduce oxaloacetate to malate, which is transported to the cytosol and re-oxidized, generating cytosolic NADH + H+. The metabolism of each molecule of pyruvate also requires the consumption of three high-energy phosphates, two from ATP and one from GTP.
In the second part of gluconeogenesis, cytosolic phosphoenolpyruvate, however derived, is converted to fructose 1,6-bisphosphate by reactions that are the reverse of steps of glycolysis. Hydrolysis of fructose 1,6-bisphosphate to fructose 6-phosphate is catalyzed by fructose 1,6-bisphosphatase, and fructose 6-phosphate is reversibly isomerized to glucose 6-phosphate.
References, PMID: 7275964, 4292774, 2110163, 4745729

Parent pathway: Carbohydrate metabolism

Steps, following the curated links (steps without a link are placed after those that make their inputs):

(1) Carboxylation of pyruvate to form oxaloacetate
ATP + CO2 + PYR -> ADP + OA + Pi
Location: mitochondrial matrix
Catalyst: PYC, pyruvate carboxylase activity (EC 6.4.1.1)
Activators (+): Mg2+ | Ac-CoA
Pyruvate carboxylase catalyzes the reaction of pyruvate, ATP, and bicarbonate to form oxaloacetate, ADP, and orthophosphate. The active form of the enzyme is a tetramer, with one molecule each of biotin and Mn++ associated with each protein monomer. The reaction requires Mg++. Acetyl CoA is an allosteric activator of pyruvate carboxylase; the reaction does not proceed to a significant extent in its absence (Keech and Utter 1963; Scrutton and Utter 1967; Jitrapakdee et al. 2002).
Where:
  PYR = pyruvate
  OA = oxaloacetate(2-)
  PYC = any of PYC:biotin tetramer, PYC-like1:biotin tetramer
  PYC:biotin tetramer = complex of 4 PYC:biotin, 4 Mn2+
  PYC:biotin = complex of Btn, PCX (PYC)
  Btn = biotin
  PYC-like1:biotin tetramer = complex of 4 PYC-like1:biotin, 4 Mn2+
  PYC-like1:biotin = complex of Btn, PCCA (Unknown)
  Ac-CoA = acetyl-CoA(4-)
References, PMID: 14063280, 12150961, 6024765
Follows, from another pathway: Pyruvate uptake into the mitochondrial matrix (in Pyruvate metabolism)
Next: step 6, step 2, step 10

(2) oxaloacetate + glutamate <=> aspartate + alpha-ketoglutarate (2-oxoglutarate)
Glu + OA -> 2OG + L-Asp
Location: mitochondrial matrix
Catalyst: GOT2 dimer, L-aspartate:2-oxoglutarate transaminase activity (EC 2.6.1.1)
Mitochondrial GOT2 catalyzes the reversible transamination of oxaloacetate and glutamate to form aspartate and alpha-ketoglutarate (2-oxoglutarate). The active form of the enzyme is a homodimer, with one molecule of pyridoxal phosphate bound to each enzyme monomer (Graf-Hausner et al. 1983; McPhalen et al. 1992).
Where:
  Glu = L-glutamate(1-)
  2OG = 2-oxoglutarate(2-)
  L-Asp = L-aspartate(1-)
  GOT2 dimer = complex of 2 PXLP-K272-GOT2
  PXLP-K272-GOT2: with N6-pyridoxal phosphate-L-lysine at 272
References, PMID: 1593633, 6345546
Next: step 3, step 5

(3) Exchange of cytosolic glutamate for mitochondrial aspartate
L-Glu [cytosol] + L-Asp [mitochondrial matrix] -> Glu [mitochondrial matrix] + L-Asp [cytosol]
Catalyst: mitochondrial aspartate glutamate carrier [mitochondrial inner membrane], acidic amino acid transmembrane transporter activity
SLC25A12 and SLC25A13 each mediate the exchange of cytosolic aspartate and mitochondrial glutamate. Both transport proteins are localized in the inner mitochondrial membrane. No chicken transport proteins capable of mediating this reaction has been identified, although open reading frames capable of encoding a protein closely similar to authentic human SLC25A12 and SLC25A13 have been identified computationally in the ENSEMBL chicken gene set. This reaction is inferred from its human counterpart.
Where:
  L-Glu = L-glutamate(1-)
  mitochondrial aspartate glutamate carrier = any of SLC25A12 (Unknown), SLC25A13 (Unknown)
Next: step 4

(4) aspartate + alpha-ketoglutarate (2-oxoglutarate) <=> oxaloacetate + glutamate
2OG + L-Asp -> OA + L-Glu
Location: cytosol
Catalyst: GOT1 dimer, L-aspartate:2-oxoglutarate transaminase activity (EC 2.6.1.1)
Cytosolic GOT1 catalyzes the reversible transamination of aspartate and alpha-ketoglutarate (2-oxoglutarate) to form oxaloacetate and glutamate. The active form of the enzyme is a homodimer, with one molecule of pyridoxal phosphate bound to each enzyme monomer (Shlyapnikov et al. 1979).
Where:
  GOT1 dimer = complex of 2 PXLP-K258-GOT1
  PXLP-K258-GOT1: with N6-pyridoxal phosphate-L-lysine at 258
References, PMID: 499525
Follows, from another pathway: Exchange of cytosolic 2-oxoadipate for mitochondrial 2-oxoglutarate (in Amino acid metabolism)
Next: step 9

(5) Exchange of cytosolic malate for mitochondrial 2-oxoglutarate
MAL [cytosol] + 2OG [mitochondrial matrix] -> 2OG [cytosol] + MAL [mitochondrial matrix]
Catalyst: OGCP (hypothetical) [mitochondrial inner membrane], oxoglutarate:malate antiporter activity
The exchange of cytosolic malate for mitochondrial 2-oxoglutarate (alpha-ketoglutarate) mediated by the transport protein SLC25A11 is well-studied in humans, and this exchange reaction, a key part of glucose, lipid, and amino acid metabolism seems likely to occur in chickens. OrthoMCL analysis of genomic sequences indicates that SLC25A11 is well-conserved over diverse species, but no chicken ortholog of the gene has yet been detected. This reaction is thus inferred on the hypothesis that the lack of a chicken SLC25A11 ortholog represents a gap in the chicken genomic sequence.
Where:
  MAL = (S)-malate(2-)

(6) oxaloacetate + NADH + H+ <=> malate + NAD+
NADH + OA + H+ -> NAD + MAL
Location: mitochondrial matrix
Catalyst: MDH2, L-malate dehydrogenase (NAD+) activity (EC 1.1.1.37)
Oxaloacetate is reversibly reduced by NADH + H+ to form malate and NAD+. No chicken enzyme capable of catalyzing this reaction has been identified, although an open reading frame capable of encoding a protein closely similar to authentic human mitochondrial malate dehydrogenase (MDH2) has been identified computationally in the ENSEMBL chicken gene set. This reaction is inferred from the known properties of mammalian MDH2 (Wolfe & Neilands 1956).
References, PMID: 13345798
Next: step 7

(7) malate [mitochondrial matrix] + orthophosphate [cytosol] <=> malate [cytosol] + orthophosphate [mitochondrial matrix]
Pi [cytosol] + MAL [mitochondrial matrix] -> MAL [cytosol] + Pi [mitochondrial matrix]
Catalyst: Mitochondrial dicarboxylate carrier [mitochondrial inner membrane], dicarboxylic acid transmembrane transporter activity
SLC25A10, the mitochondrial dicarboxylate carrier protein in the inner mitochondrial membrane, mediates the reversible exchange of mitochondrial malate for cytosolic phosphate. No chicken transport protein capable of mediating this reaction has been identified, although an open reading frame capable of encoding a protein closely similar to authentic human SLC25A10 has been identified computationally in the ENSEMBL chicken gene set. This reaction is inferred from its human counterpart.
Next: step 8

(8) malate + NAD+ <=> oxaloacetate + NADH + H+
NAD + MAL -> OA + NADH + H+
Location: cytosol
Catalyst: MDH1, L-malate dehydrogenase (NAD+) activity (EC 1.1.1.37)
Cytosolic malate dehydrogenase catalyzes the reaction of malate and NAD+ to form oxaloacetate and NADH + H+. While a cDNA capable of encoding a protein similar to mammalian cytosolic malate dehydrogenase has been identified, its protein product has not been functionally characterized and this reaction is inferred from the enzymatic properties of its human counterpart (Friedrichet al. 1987).
References, PMID: 2449162
Next: step 9

(9) oxaloacetate + GTP => phosphoenolpyruvate + GDP + CO2 [cytosol]
OA + GTP -> CO2 + PEP + GDP
Location: cytosol
Catalyst: PCK1, phosphoenolpyruvate carboxykinase (GTP) activity (EC 4.1.1.32)
PCK1, the cytosolic form of phosphoenolpyruvate carboxykinase, catalyzes the reaction of oxaloacetate and GTP to form phosphoenolpyruvate, GDP, and CO2. In the chicken, expression of PCK1 is confined to the kidney and is hormonally regulated (Hod et al. 1982; Cook et al. 1986).
Where:
  PEP = phosphonatoenolpyruvate
References, PMID: 7142177, 3094011
Next: step 12

(10) oxaloacetate + GTP => phosphoenolpyruvate + GDP + CO2 [mitochondrial matrix]
GTP + OA -> PEP + GDP + CO2
Location: mitochondrial matrix
Catalyst: PCK2(34-640), phosphoenolpyruvate carboxykinase (GTP) activity (EC 4.1.1.32)
PCK2, the mitochondrial matrix form of phosphoenopyruvate carboxykinase, catalyzes the reaction of oxaloacetate and GTP to form phosphoenolpyruvate, GDP, and CO2. In the chicken, PCK2 is constitutively expressed in liver, where it is the only form of the enzyme, and kidney, where cytosolic PCK1 is also expressed (Kurahashi et al. 1957; Hod et al. 1982; Weldon et al. 1990).
References, PMID: 7142177, 2110163, 13438893
Next: step 11

(11) Exchange of cytosolic citrate for mitochondrial phosphoenolpyruvate
Citrate [cytosol] + PEP [mitochondrial matrix] -> PEP [cytosol] + Citrate [mitochondrial matrix]
Catalyst: SLC25A1 (Unknown) [mitochondrial inner membrane], tricarboxylic acid transmembrane transporter activity
SLC25A1, in the inner mitochondrial membrane, mediates the exchange of cytosolic citrate for mitochondrial phosphoenolpyruvate. No chicken transport protein capable of mediating this reaction has been identified, although an open reading frame capable of encoding a protein closely similar to authentic human SLC25A1 has been identified computationally in the ENSEMBL chicken gene set. This reaction is inferred from its human counterpart.
Next: step 12

(12) phosphoenolpyruvate + H2O <=> 2-phosphoglycerate
PEP + H2O -> 2PG
Location: cytosol
Catalyst: enolase dimer, phosphopyruvate hydratase activity (EC 4.2.1.11)
Activators (+): Mg2+
Cytosolic enolase catalyzes the reversible magnesium-dependent hydration of phosphoenolpyruvate to form 2-phosphoglycerate. The active form of the enzyme is a dimer. Three enolase isoforms have been isolated and biochemically characterized, 1 (alpha), 2 (gamma), and 3 (beta), as have 1:1, 1:2, 2:2, and 3:3 enolase dimers (Russell et al. 1986; Tanaka et al. 1985, 1995, 1998).
Where:
  2PG = 2-phosphonato-D-glycerate(3-)
  enolase dimer = any of ENO1 homodimer, ENO1:ENO2 heterodimer, ENO2 homodimer, ENO3 homodimer
  ENO1 homodimer = complex of 2 ENO1
  ENO1:ENO2 heterodimer = complex of ENO2, ENO1
  ENO2 homodimer = complex of 2 ENO2
  ENO3 homodimer = complex of 2 ENO3
References, PMID: 3539098, 4093440, 9434147, 7629021
Next: step 13

(13) 2-phosphoglycerate <=> 3-phosphoglycerate
2PG -> 3PG
Location: cytosol
Catalyst: PGAM, phosphoglycerate mutase activity (EC 5.4.2.11, 5.4.2.12)
Cytosolic PGAM (phosphoglycerate mutase) catalyzes the reversible conversion of 2-phosphoglycerate to 3-phosphoglycerate. A protein with an amino acid sequence homologous to that of human PGAM has been identified in a high-thoughput analysis of chicken embryonic proteins (Agudo et al. 2005). Six additional proteins, PGAM1-like1, 2, and 3, PGAM2-like1 and 2, and PGAM5 are predicted to have phosphoglycerate mutase activity based on OrthoMCL analysis of the ENSEMBL chicken gene set.
Where:
  3PG = 3-phosphonato-D-glycerate(3-)
  PGAM = any of PGAM1, BPGM (RCJMB04_32o10), PGAM5 (Unknown)
References, PMID: 16287166
Next: step 14

(14) 3-phosphoglycerate + ATP <=> 1,3-bisphosphoglycerate + ADP
3PG + ATP -> ADP + 1,3BPG
Location: cytosol
Catalyst: PGK1, phosphoglycerate kinase activity (EC 2.7.2.3)
Cytosolic PGK (phosphoglycerate kinase) catalyzes the reversible reaction of 3-phosphoglycerate and ATP to form 1,3-bisphosphoglycerate and ADP. Catalytically active PGK activity has been purified from chicken muscle (Fifis and Scopes 1978) and a gene similar in sequence to known PGK genes from other species has been cloned (Rauen et al. 1994).
Where:
  1,3BPG = 3-phosphonato-D-glyceroyl phosphate(4-)
References, PMID: 8182283, 367367
Next: step 15

(15) Conversion of 1,3-bisphosphoglycerate to glyceraldehyde 3-phosphate
NADH + H+ + 1,3BPG -> NAD + GA3P + Pi
Location: cytosol
Catalyst: GAPDH tetramer, glyceraldehyde-3-phosphate dehydrogenase (NAD+) (phosphorylating) activity (EC 1.2.1.12)
Cytosolic GAPDH catalyzes the reversible reaction of 1,3-bisphosphoglycerate and NADH + H+ to form glyceraldehyde 3-phosphate, NAD+, and phosphate. The active form of the enzyme is a homotetramer (Allison and Kaplan 1964; Dugaiczyk et al. 1983).
Where:
  GA3P = D-glyceraldehyde 3-phosphate(2-)
  GAPDH tetramer = complex of 4 GAPDH(2-333)
References, PMID: 14209940, 6303388
Next: step 17, step 16

(16) glyceraldehyde 3-phosphate <=> dihydroxyacetone phosphate
GA3P -> DHAP
Location: cytosol
Catalyst: triosephosphate isomerase dimer, triose-phosphate isomerase activity (EC 5.3.1.1)
Cytosolic TPI1 (triosephosphate isomerase 1) catalyzes the reversible isomerization of glyceraldehyde 3-phosphate to form dihydroxyacetone phosphate (Furth et al. 1974; Straus and Gilbert 1985).
Where:
  DHAP = glycerone phosphate(2-)
  triosephosphate isomerase dimer = complex of 2 TPI1(1-248)
References, PMID: 3885220, 4463937
Next: step 17

(17) dihydroxyacetone phosphate + glyceraldehyde 3-phosphate <=> fructose 1,6-bisphosphate
GA3P + DHAP -> F1,6PP
Location: cytosol
Catalyst: aldolase, fructose-bisphosphate aldolase activity (EC 4.1.2.13)
Cytosolic aldolase catalyzes the reversible reaction of dihydroxyacetone phosphate and glyceraldehyde 3-phosphate to form fructose 1,6-bisphosphate. In mammals, tissue-specific aldolase isozymes have been characterized. Chicken orthologs of two of these have been found through DNA cloning experiments; the biochemical properties of the proteins they encode have not been determined (Burgess and Penhoet 1985; Meighan-Mantha and Tolan 1995).
Where:
  F1,6PP = beta-D-fructofuranose 1,6-bisphosphate(4-)
  aldolase = any of ALDOB, ALDOC
References, PMID: 2985560, 7768978
Next: step 18

(18) fructose 1,6-bisphosphate + H2O => fructose 6-phosphate + orthophosphate
F1,6PP + H2O -> Fru(6)P + Pi
Location: cytosol
Catalyst: FBP, fructose 1,6-bisphosphate 1-phosphatase activity (EC 3.1.3.11)
Negative regulators: D-Fructose 2,6-bisphosphate
The phosphatase activity of cytosolic fructose 1,6-bisphosphatase catalyzes the hydrolysis of fructose 1,6-bisphosphate to form fructose 6-phosphate and orthophosphate. This reaction is negatively regulated by fructose 2,6-bisphosphate (Chaekal et al. 1983).
Where:
  Fru(6)P = beta-D-fructofuranose 6-phosphate(2-)
  FBP = any of FBP1, FBP2
  D-Fructose 2,6-bisphosphate = beta-D-fructofuranose 2,6-bisphosphate(4-)
References, PMID: 6312891
Next: step 19

(19) fructose 6-phosphate <=> glucose 6-phosphate
Fru(6)P -> G6P
Location: cytosol
Catalyst: GPI (pgi), glucose-6-phosphate isomerase activity (EC 5.3.1.9)
Glucose phosphate isomerase catalyzes the reversible conversion of fructose 6-phosphate and glucose 6-phosphate. A cDNA corresponding to chicken GPI has been cloned and used to demonstrate that the gene is widely expressed in embryonic and adult tissues (Halbook et al. 1989). At the level of resolution provided by starch gel electrophoresis, two entities with glucose phosphate isomerase activity can be detected in chicken muscle (Scopes 1968).
Where:
  G6P = alpha-D-glucose 6-phosphate(2-)
References, PMID: 2754762, 5641870
Leads on, in another pathway, to: Transport of cytosolic glucose 6-phosphate into the endoplasmic reticulum (in Glucose transport)

(20) fructose 2,6-bisphosphate + H2O => fructose 6-phosphate + orthophosphate
D-Fructose 2,6-bisphosphate + H2O -> Fru(6)P + Pi
Location: cytosol
Catalyst: phosphofructokinase 2 homodimer, fructose-2,6-bisphosphate 2-phosphatase activity (EC 3.1.3.46)
The phosphatase activity of cytosolic phosphofructokinase 2 / fructose 2,6-bisphosphatase catalyzes the hydrolysis of fructose 2,6-bisphosphate to form fructose 6-phosphate and orthophosphate (Van Schaftingen and Hers 1986; Chaekal et al. 1983).
Where:
  phosphofructokinase 2 homodimer = complex of 2 PFKFB4 (Unknown)
References, PMID: 6312891, 3019688
Follows, from another pathway: fructose 6-phosphate + ATP => fructose 2,6-bisphosphate + ADP (in Glycolysis)

Members (21): ALDOB, ALDOC, ENO1, ENO2, ENO3, FBP1, FBP2, GAPDH, GOT1, GOT2, MDH1, MDH2, PCK1, PCK2, PGAM1, PGK, PYC, RCJMB04_32o10, TPI1, Unknown, pgi